One subsystem of Genome-scale metabolic model of Staphylococcus epidermidis ATCC 12228 (BioModels MODEL2012220002), a genome-scale metabolic model of Staphylococcus epidermidis ATCC 12228: 15 reactions and 15 genes.

1. CDP-diacylglycerol synthetase (n-C12:0), EC 2.7.7.41
   CTP + 1,2-didodecanoyl-sn-glycerol 3-phosphate => CDP-1,2-didodecanoylglycerol + Diphosphate  (cytosol)
   Genes: NP_764934.1
   MetaNetX MNXR97154, MNXR68647

2. CDP-diacylglycerol synthetase (n-C16:0), EC 2.7.7.41
   CTP + H+ + 1,2-dihexadecanoyl-sn-glycerol 3-phosphate => CDP-1,2-dihexadecanoylglycerol + Diphosphate  (cytosol)
   Genes: NP_764934.1
   MetaNetX MNXR97157, MNXR82153

3. CDP-diacylglycerol synthetase (n-C16:1), EC 2.7.7.41
   CTP + 1,2-dihexadec-9-enoyl-sn-glycerol 3-phosphate => CDP-1,2-dihexadec-9-enoylglycerol + Diphosphate  (cytosol)
   Genes: NP_764934.1
   MetaNetX MNXR97159, MNXR68652

4. CDP-diacylglycerol synthetase (n-C18:0), EC 2.7.7.41
   CTP + H+ + 1,2-dioctadecanoyl-sn-glycerol 3-phosphate => CDP-1,2-dioctadecanoylglycerol + Diphosphate  (cytosol)
   Genes: NP_764934.1
   MetaNetX MNXR97160, MNXR82154

5. CDP-diacylglycerol synthetase (n-C18:1), EC 2.7.7.41
   CTP + 1,2-dioctadec-11-enoyl-sn-glycerol 3-phosphate => CDP-1,2-dioctadec-11-enoylglycerol + Diphosphate  (cytosol)
   Genes: NP_764934.1
   MetaNetX MNXR97161, MNXR68654

6. Homoserine O trans acetylase, EC 2.3.1.31
   Acetyl-CoA + L-Homoserine <=> CoA + O Acetyl L homoserine  (cytosol)
   Genes: NP_763566.1
   Rhea 13701, 13702; KEGG R01776; MetaNetX MNXR100736, MNXR3046

7. Sulfate adenylyltransferase, EC 2.7.7.4
   ATP + H+ + Sulfate => Adenosine 5'-phosphosulfate + Diphosphate  (cytosol)
   Genes: NP_764275.1 or NP_765730.1
   Rhea 18133, 18134; KEGG R00529; MetaNetX MNXR104240, MNXR4764

8. Adenylyl-sulfate kinase, EC 2.7.1.25
   Adenosine 5'-phosphosulfate + ATP => ADP + H+ + 3'-Phosphoadenylyl sulfate  (cytosol)
   Genes: NP_765311.1 or NP_765729.1
   Rhea 24152, 24153; KEGG R00509; MetaNetX MNXR95159, MNXR513

9. Phosphoadenylyl-sulfate reductase (thioredoxin), EC 1.8.4.8
   3'-Phosphoadenylyl sulfate + Reduced thioredoxin => 2 H+ + Adenosine 3',5'-bisphosphate + Sulfite + Oxidized thioredoxin  (cytosol)
   Genes: NP_764149.1 or NP_764393.1 or NP_765736.1
   KEGG R02021; MetaNetX MNXR102376, MNXR83571

10. Sulfite reductase (NADPH2), EC 1.8.1.2
   4 H+ + 3 NADPH + Sulfite => 3 H2O + Hydrogen sulfide + 3 NADP+  (cytosol)
   Genes: NP_765734.1 or NP_765735.1
   Rhea 13801, 13802; KEGG R00858; MetaNetX MNXR104650, MNXR84247

11. Cysteine synthase, EC 2.5.1.47, 2.5.1.65
   O-Acetyl-L-serine + Hydrogen sulfide => Acetate + L-Cysteine  (cytosol)
   Genes: NP_765825.1 or NP_765879.1
   Rhea 14829, 14830; KEGG R00897; MetaNetX MNXR97007, MNXR30965

12. O-succinylhomoserine lyase (L-cysteine), EC 2.5.1.48
   L-Cysteine + O-Succinyl-L-homoserine => L-Cystathionine + H+ + Succinate  (cytosol)
   Genes: NP_765934.1
   Rhea 20397, 20398; KEGG R03260; MetaNetX MNXR104380, MNXR4843

13. Adenosine 5'-phosphosulfate reductase;, EC 1.8.4.10
   Adenosine 5'-phosphosulfate + Reduced thioredoxin => AMP + 2 H+ + Sulfite + Oxidized thioredoxin  (cytosol)
   Genes: NP_765736.1
   KEGG R07176; MetaNetX MNXR95901, MNXR81713

14. O succinylhomoserine lyase  elimination   reversible, EC 2.5.1.48, 4.2.99.9, 4.3.1.-
   H2O + O-Succinyl-L-homoserine => 2-Oxobutanoate + H+ + Ammonium + Succinate  (cytosol)
   Genes: NP_765878.1
   KEGG R00999; MetaNetX MNXR104384, MNXR84197

15. 2-dehydropantoate formaldehyde-lyase (3-methyl-2-oxobutanoate-forming), EC 2.1.2.11, 4.1.2.12
   2-Dehydropantoate <=> 3-Methyl-2-oxobutanoate + Formaldehyde  (cytosol)
   Genes: NP_765730.1
   Rhea 23277, 23276; KEGG R01216; MetaNetX MNXR94792

Subsystem: sep00920